A KEGG ortholog group

## Pathways
  Pathogenic Escherichia coli infection (map05130)

Name of this ortholog: cell inhibiting factor
KEGG ortholog K23660
Symbol: cif

## References
  Marches O et al. Enteropathogenic and enterohaemorrhagic Escherichia coli deliver a novel effector called Cif, which blocks cell cycle G2/M transition. Mol Microbiol 50:1553-67 (2003) PMID:14651638
